EC 1.1.1.3: homoserine dehydrogenase (BRENDA) (part 3 of 3)

Shen, S.; Zhu, Y.; Fang, L.; Xu, J. Heterologous expression and characterization of L200F/D215K mutant of homoserine dehydrogenase from Corynebacterium pekinense AS1.299 (2014), Wei Sheng Wu Xue Bao, 54, 1178-1184.
Organisms: Corynebacterium pekinense, Corynebacterium pekinense AS1.299
Variants: L200F (site-directed mutagenesis, compared to mutant L200F, the double mutant shows 2 degree higher optimum temperature, 1.24 times higher activity, but the same pH optimum of pH 7.5 as mutant L200F. Both mutants L200F/D215K and L200F show good resistance to organic solvents and metal ions) [Corynebacterium pekinense]; L200F/D215A (site-directed mutagenesis) [Corynebacterium pekinense]; L200F/D215E (site-directed mutagenesis) [Corynebacterium pekinense]; L200F/D215G (site-directed mutagenesis) [Corynebacterium pekinense]; L200F/D215K (site-directed mutagenesis, compared to mutant L200F, the double mutant shows 2 dgree higher optimum temperature, 1.24 times higher activity, but the same pH optimum of pH 7.5 as mutant L200F. Both mutants L200F/D215K and L200F show good resistance to organic solvents and metal ions) [Corynebacterium pekinense]
pH optimum: 7.5 (mutants L200F/D215K and L200F) [Corynebacterium pekinense]
Temperature optimum: 35 °C (mutant L200F) [Corynebacterium pekinense]; 37 °C (mutant L200F/D215K) [Corynebacterium pekinense]
Thermal stability: 37 °C (half-life of mutant L200F/D215K is 4.16 h, of mutant L200F 3.71 h) [Corynebacterium pekinense]
Organic solvents: both mutants L200F/D215K and L200F show good resistance to organic solvents and metal ions [Corynebacterium pekinense]
Cloning: recombinant expression of wild-type and mutant enzymes in Escherichia coli strain BL21 [Corynebacterium pekinense]

Bagatin, M.C.; Pimentel, A.L.; Biavatti, D.C.; Basso, E.A.; Kioshima, E.S.; Seixas, F.A.V.; Gauze, G.F. Targeting the homoserine dehydrogenase of Paracoccidioides species for treatment of systemic fungal infections (2017), Antimicrob. Agents Chemother., 61, e00165-17 .
Organisms: Paracoccidioides brasiliensis, Paracoccidioides brasiliensis PB18, Paracoccidioides lutzii, Paracoccidioides lutzii Pb01
Protein: PADG_00663 (C1G1C3) [Paracoccidioides brasiliensis, Paracoccidioides brasiliensis PB18]; PAAG_01991 (C1GTZ6) [Paracoccidioides lutzii, Paracoccidioides lutzii Pb01]
Reaction and mechanism: L-homoserine + NAD(P)+ = L-aspartate 4-semialdehyde + NAD(P)H + H+ (proposed reaction mechanisms of hydride transfer from L-homoserine in the active site of Paracoccidioides brasiliensis homoserine dehydrogenase (HSD), Glu218 accepts a proton from the hydroxyl group of L-homoserine, which donates a hydride to the nC-4 carbon of NAD+. Lys233, Lys122, and the water molecule at position 374 (Wat374) serve to bind the substrate) [Paracoccidioides brasiliensis]
Natural substrates and products: L-homoserine + NAD+ -> L-aspartate 4-semialdehyde + NADH + H+ [Paracoccidioides brasiliensis, Paracoccidioides lutzii, Paracoccidioides lutzii Pb01, Paracoccidioides brasiliensis PB18]
Cofactors: NAD+ [Paracoccidioides brasiliensis, Paracoccidioides lutzii]; NADH [Paracoccidioides brasiliensis, Paracoccidioides lutzii]
Inhibitors (-): 4-(4-hydroxy-3-isopropylphenylthio)-2-isopropylphenol [Paracoccidioides brasiliensis, Paracoccidioides lutzii]; Amphotericin B (MIC value against strain Pb18 is 0.12 mg/ml) [Paracoccidioides brasiliensis]; Amphotericin B (MIC value against strain Pb18 is 0.06 mg/ml) [Paracoccidioides lutzii]; itraconazole (MIC value against strain Pb18 is 0.007 mg/ml) [Paracoccidioides brasiliensis, Paracoccidioides lutzii]; molecular docking simulations and inhibitor screening, virtual screening simulations with 187841 molecules purchasable from the Zinc database. 14 molecules are selected and analyzed by the use of absorption, distribution, metabolism, excretion, and toxicity criteria, resulting in four compounds for in vitro assays. Synergistic effects of HS1 and HS2 in combination with itraconazole against Paracoccidioides brasiliensis. Zinc1531037 and Zinc52986906 are not inhibitory [Paracoccidioides brasiliensis]; molecular docking simulations and inhibitor screening, virtual screening simulations with 187841 molecules purchasable from the Zinc database. 14 Molecules are selected and analyzed by the use of absorption, distribution, metabolism, excretion, and toxicity criteria, resulting in four compounds for in vitro assays. Zinc1531037 and Zinc52986906 are not inhibitory [Paracoccidioides lutzii]; Zinc203432 (MIC value is 0.032 mg/ml) [Paracoccidioides brasiliensis]; Zinc203432 (MIC value is 0.064 mg/ml) [Paracoccidioides lutzii]; Zinc273730 (MIC value is 0.064 mg/ml) [Paracoccidioides brasiliensis]; Zinc273730 (MIC value is 0.064. Zinc273730 makes important contacts with Gly215, Tyr216, Thr217, and Glu218) [Paracoccidioides lutzii]
Function: evolution (enzyme homoserine dehydrogenase (HSD) belongs to the family of oxidoreductases and is essential for the biosynthesis of threonine (Thr), methionine (Met), and lysine (Lys) in the metabolic pathway of fungi and plants) [Paracoccidioides brasiliensis, Paracoccidioides lutzii]; structure homology modeling of enzyme with bound substrate NAD+ and L-homoserine using the Saccharomyces cerevisiae enzyme (PDB ID 1EBU) as template, binding analysis, overview. The model with the best output is subjected to gradient minimization, redocking, and molecular dynamics simulation [Paracoccidioides brasiliensis]
Names used: HSD [Paracoccidioides brasiliensis, Paracoccidioides lutzii]

Liu, P.; Zhang, B.; Yao, Z.H.; Liu, Z.Q.; Zheng, Y.G. Multiplex design of the metabolic network for production of L-homoserine in Escherichia coli (2020), Appl. Environ. Microbiol., 86, e01477-20 .
Organisms: Escherichia coli, Escherichia coli W3110
Protein: thrA (P00561) [Escherichia coli, Escherichia coli W3110]
Natural substrates and products: L-homoserine + NAD+ -> L-aspartate 4-semialdehyde + NADH + H+ [Escherichia coli, Escherichia coli W3110]
Substrates and products: the bifunctional enzyme also exhibits aspartokinase activity, EC 2.7.2.4 [Escherichia coli, Escherichia coli W3110]
Cofactors: NAD+ [Escherichia coli]; NADH [Escherichia coli]
Inhibitors (-): L-homoserine inhibits the activity of aspartokinase encoded by metL [Escherichia coli]
Variants: G433R (site-directed mutagenesis, strain HS33/pACYC-pycP458S-thrAG433R-lysC shows increased activity (62.4% of the maximum theoretical yield)) [Escherichia coli]; key metabolic pathway for construction of an inducer-free L-homoserine-producing strain to maximize the productivity of L-homoserine based on genetic-engineering tools, comparison of L-homoserine production, cell growth, and glucose consumption in different engineered strains, overview. L-Homoserine is a nonessential amino acid for the biosynthesis of L-threonine and L-methionine. It is also an important precursor for the production of isobutanol, 1,4-butanediol, L-phosphinothricin, 2,4-ihydroxybutyrate, and 1,3-propanediol. The initial L-homoserine-producing strain HS1 is obtained by blocking the degradative and competitive pathways and overexpressing thrA (encoding homoserine dehydrogenase) based on an O-succinyl homoserine-producing strain, using the pull-push-block strategy, an efficient method to engineer microorganisms involved in biosynthesizing target products by modifying metabolic networks. L-homoserine-converting pathway-related genes (thrB, encoding homoserine kinase, and metA, encoding homoserine O-succinyltransferase) are successively deleted to block L-homoserine degradation. Gene thrA is overexpressed to push the carbon flux to L-homoserine production. Then, the lysine-auxotrophic strain HS2 is generated by deleting lysA to eliminate a precursor competing metabolic pathway on L-homoserine production. For strengthening the capability of the L-homoserine transport system and the transformation of other toxic intermediate metabolites, gene rhtA, encoding the inner membrane transporter that is involved in the export of L-homoserine, is overexpressed chromosomally by replacing the native promoter with the trc promoter to obtain strain HS3 (Trc-rhtA). The strain shows increased activity. Increase in the L-homoserine export capacity and relieve the growth burden of homoserine-producing strains to enable survival via replacement of the native promoter of the eamA gene by the trc promoter in strain HS4 (Trc-eamA). Two rhtA gene copies (the native rhtA gene and replacement of the lacI gene) and eamA are overexpressed under the trc promoter in the chromosome to construct strain HS5 (DELTAlacI::Trc-rhtA Trc-rhtA Trc-eamA). Under batch culture, strain HS5, with modification of the transport system and construction of a constitutive expression system, can produce 3.14 g/l L-homoserine, which is 54.2% higher than strain HS2 production. In addition, the specific production of strain HS5 is also increased. Repression of candidate genes by the CRISPRi system to further enhance L-homoserine production [Escherichia coli]; P458S (site-directed mutagenesis, strain HS33/pACYC-pycP458S-thrAG433R-lysC shows increased activity (62.4% of the maximum theoretical yield)) [Escherichia coli]
Cloning: gene thrA, recombinant overexpression of enzyme mutant G433R in Escherichia coli strain Bl21 [Escherichia coli]
Names used: see also EC 2.7.2.4 [Escherichia coli]; thrA [Escherichia coli]

Ohshida, T.; Koba, K.; Hayashi, J.; Yoneda, K.; Ohmori, T.; Ohshima, T.; Sakuraba, H. A novel bifunctional aspartate kinase-homoserine dehydrogenase from the hyperthermophilic bacterium, Thermotoga maritima (2018), Biosci. Biotechnol. Biochem., 82, 2084-2093 .
Organisms: Thermotoga maritima, Thermotoga maritima ATCC 43589, Thermotoga maritima DSM 3109, Thermotoga maritima JCM 10099
Protein: TM_0547 (Q9WZ17) [Thermotoga maritima, Thermotoga maritima ATCC 43589, Thermotoga maritima DSM 3109, Thermotoga maritima JCM 10099]
Natural substrates and products: L-homoserine + NADP+ -> L-aspartate 4-semialdehyde + NADPH + H+ [Thermotoga maritima, Thermotoga maritima DSM 3109, Thermotoga maritima ATCC 43589, Thermotoga maritima JCM 10099]
Substrates and products: the bifunctional enzyme also exhibits aspartokinase (AK) activity, EC 2.7.2.4. It shows substantial activities of both AK and homoserine dehydrogenase (HseDH) [Thermotoga maritima, Thermotoga maritima DSM 3109, Thermotoga maritima ATCC 43589, Thermotoga maritima JCM 10099]
Cofactors: NADP+ [Thermotoga maritima]; NADPH [Thermotoga maritima]
Inhibitors (-): L-homoserine oxidation of the Thermotoga maritima enzyme is almost impervious to inhibition by L-threonine, while L-threonine inhibits AK activity in a cooperative manner. The distinctive sequence of the regulatory domain in Thermotoga maritima AK-HseDH is likely responsible for the unique sensitivity to L-threonine. The quaternary structure of this enzyme is not affected by L-threonine [Thermotoga maritima]
KM: 0.064 mM for NADP+ (recombinant enzyme, pH 10.5, 55°C) [Thermotoga maritima]; 1.81 mM for L-homoserine (recombinant enzyme, pH 10.5, 55°C) [Thermotoga maritima]
Specific activity: 66.5 µmol/min/mg (purified recombinant enzyme, pH 10.5, 55°C) [Thermotoga maritima]
Function: evolution (the orientation of the three domains in the bifunctional aspartate kinase-homoserine dehydrogenase (AK-HseDH) homologue found in Thermotoga maritima totally differs from those observed in previously known AK-HseDHs, the domains line up in the order HseDH, AK, and regulatory domain) [Thermotoga maritima]; metabolism (biosynthetic pathway from L-aspartate to L-homoserine involving the bifunctional enzyme, overview) [Thermotoga maritima]; physiological function (aspartate kinase (AK, EC 2.7.2.4) and homoserine dehydrogenase (HseDH) are involved in the biosynthetic pathway from L-aspartate to L-homoserine (Hse) in plants and microorganisms. Hse is a common precursor for the synthesis of L-methionine, L-threonine, and L-isoleucine. At the first step in this pathway, L-aspartate is phosphorylated to beta-aspartyl phosphate (beta-Ap) by AK) [Thermotoga maritima]
Subunits: homopentamer or homohexamer (x * 81000, recombinant enzyme, SDS-PAGE, x * 81433, sequence calculation) [Thermotoga maritima]
Molecular weight: 450000 Da (about, recombinant enzyme, gel filtration) [Thermotoga maritima]
pH optimum: 10.5 (Hse oxidation) [Thermotoga maritima]
pH range: 6.5-11 (over 60% of maximal activity within this range, profile overview) [Thermotoga maritima]
Temperature optimum: 70 °C (Hse oxidation) [Thermotoga maritima]
Temperature range: 50-80 °C (over 30% of maximal activity within this range, profile overview) [Thermotoga maritima]
pH stability: 5-12 (purified recombinant enzyme, 10 min, 50°C, completely stable at pH 5.5-10.5, loss of 25% activity at pH 11.0, loss of 70% activity at pH 5.0 and pH 11.5, inactivation at pH 12.0) [Thermotoga maritima]
Thermal stability: 50-100 °C (purified recombinant enzyme, 10 min, completely stable at 50-90°C, loss of 40% activity at 100°C) [Thermotoga maritima]
Cloning: gene TM_0547 , sequence comparisons, recombinant expression of the enzyme in Escherichia coli strain BL21(DE3) [Thermotoga maritima]
Purification: recombinant enzyme from Escherichia coli strain BL21(DE3) by heat treatment, hydrophobic interaction chromatography, gel filtration, hydroxyapatite chromatography, and ultrafiltration [Thermotoga maritima]
Names used: AK-HseDH [Thermotoga maritima]; bifunctional aspartate kinase-homoserine dehydrogenase [Thermotoga maritima]; HseDH [Thermotoga maritima]; see also EC 2.7.2.4 [Thermotoga maritima]; TM_0547 [Thermotoga maritima]

Akai, S.; Ikushiro, H.; Sawai, T.; Yano, T.; Kamiya, N.; Miyahara, I. The crystal structure of homoserine dehydrogenase complexed with L-homoserine and NADPH in a closed form (2019), J. Biochem., 165, 185-195 .
Organisms: Thermus thermophilus
Protein: TTHA0489 (Q5SL04)
Reaction and mechanism: L-homoserine + NAD(P)+ = L-aspartate 4-semialdehyde + NAD(P)H + H+ (two possible catalytic mechanisms of homoserine oxidation. (a) Lys99 is the acidx02base catalytic residue. The hydroxy group of L-Hse is activated by protonated Lys195, and a proton from the Od of L-Hse is captured by the deprotonated Lys99. Lys99 exists in the simple proton pathway, in which a proton can go in and out of an active site easily. (b) Lys195 is drown as an acidx02base catalytic residue. L-Hse and Asp191 exist deep inside of the active site and have no interaction to the surface. Thus, the direct proton pathway from Lys195 to the bulk water region cannot be realized. Lys99 and Lys195 of TtHSD are essential for catalysis)
Natural substrates and products: L-homoserine + NAD+ -> L-aspartate 4-semialdehyde + NADH + H+; L-homoserine + NADP+ -> L-aspartate 4-semialdehyde + NADPH + H+
Substrates and products: substrates binding modes, overview
Cofactors: NAD+; NADH; NADP+; NADPH
KM: Michaelis-Menten steady-state kinetics; 0.11 mM for NADP+ (pH 10.0, 50°C, recombinant enzyme); 0.2 mM for L-homoserine (pH 10.0, 50°C, recombinant enzyme, with NADP+); 0.74 mM for NAD+ (pH 9.5, 50°C, recombinant enzyme); 1.08 mM for L-homoserine (pH 9.5, 50°C, recombinant enzyme, with NAD+)
kcat: 2.12 s-1 for NADP+ (pH 10.0, 50°C, recombinant enzyme); 6.66 s-1 for NAD+ (pH 9.5, 50°C, recombinant enzyme)
kcat/KM: 6.2 mM-1 s-1 for NAD+ (pH 9.5, 50°C, recombinant enzyme); 9 mM-1 s-1 for NAD+ (pH 9.5, 50°C, recombinant enzyme); 10.6 mM-1 s-1 for NADP+ (pH 10.0, 50°C, recombinant enzyme); 19.27 mM-1 s-1 for NADP+ (pH 10.0, 50°C, recombinant enzyme)
Specific activity: 23 µmol/min/mg (purified recombinant enzyme, pH 9.5, 50°C)
Function: evolution (structure-function analysis and comparisons); binding of L-Hse and NADPH induces the conformational changes of TtHSD from an open to a closed form: the mobile loop containing Glu180 approaches to fix L-Hse and NADPH, and both Lys99 and Lys195 make hydrogen bonds with the hydroxy group of L-Hse. The ternary complex of TtHSDs in the closed form mimicks a Michaelis complex better than the previously reported open form structures from other species. Lys99 seems to be the acidx02base catalytic residue of HSD. The substrate L-Hse and the nicotinamide-ribose moiety of the cofactor NADPH are bound to a crevice formed at the interface between the substrate and nucleotide binding domains. In contrast, the adenosine group of NADPH is located at the surface of the enzyme. The open-closed conformational change may play an important role in the formation of the enzymex02substrate-cofactor complex and subsequent enzymatic catalysis
Variants: K195A (site-directed mutagenesis, inactive mutant. In the crystal structure, the positions of Lys195 and L-Hse are significantly retained with those of the wild-type enzyme, enzyme crystal structure analysis); K99A (site-directed mutagenesis, inactive mutant. In the crystal structure, the productive geometry of the ternary complex is almost preserved with one new water molecule taking over the hydrogen bonds associated with Lys99, mutant enzyme crystal structure analysis)
Subunits: x * 35492, sequence calculation; enzyme TtHSD folds into a dimer with a noncrystallographic 2fold axis. The subunit comprises three conserved domains of HSDs and a flexible tail at the C-terminus. The nucleotide-binding domain (residues 1-119 and 288-309) assumes an alpha/beta Rossmann fold with five beta-strands and four alpha-helices. The dimerization domain (residues 120-140 and 261-287) comprises two alpha-helices and two beta-strands that interact with the corresponding domain of the other subunit of the dimer to form an alpha/beta structure with the four-stranded beta-sheet. The substrate-binding domain (residues 141-260) comprises four beta-strands and five alpha-helices. The flexible tail at the C-terminus (310-332) extends from the nucleotide-binding domain to the substrate-binding domain
pH optimum: 9.5 (L-homoserine oxidation)
Temperature optimum: 60-70 °C (L-homoserine oxidation)
Thermal stability: 82 °C (Tm of wild-type TtHSD)
Crystal structure: purified wild-type homoserine dehydrogenase in apoform, complexed with L-homoserine and NADPH in a closed form, and enzyme mutants K99A and K195A complexed with L-Hse and NADP+, hanging-drop vapour-diffusion method, mixing of 0.002 ml of 5 mg/ml protein in 5 mM Tris-HCl, pH 7.5, and in case of the ligand complex forms 15 mM of each ligand, with 0.002 ml of reservoir solution containing 3.3-4.0 M sodium formate and 50 mM CAPS, pH 10.0, X-ray diffraction structure determination and analysis at 1.83 A, 2.00 A, 1.87 A, and 1.93 A resolution, respectively, molecular replacement method using the TtHSDx02L-Hse structure (PDB ID 5XDF) as the search model
Cloning: gene thrA, functional recombinant expression in Escherichia coli strain Rosetta (DE3) pLysS
Purification: recombinant enzyme from Escherichia coli strain Rosetta(DE3)pLys by heat treatment at 70°C for 10 min, gel filtration, hydrophobic interaction and anion exchange chromatography, desalting gel filtration, and ultrafiltration, to homogeneity
Names used: thrA; TTHA0489; TtHSD

Kim, D.H.; Nguyen, Q.T.; Ko, G.S.; Yang, J.K. Molecular and enzymatic features of homoserine dehydrogenase from Bacillus subtilis (2020), J. Microbiol. Biotechnol., 30, 1905-1911 .
Organisms: Bacillus subtilis, Bacillus subtilis 168
Protein: hom (P19582) [Bacillus subtilis, Bacillus subtilis 168]
Natural substrates and products: L-homoserine + NADP+ <=> L-aspartate 4-semialdehyde + NADPH + H+ [Bacillus subtilis, Bacillus subtilis 168]
Substrates and products: L-homoserine + NADP+ <=> L-aspartate 4-semialdehyde + NADPH + H+ (the binding of L-homoserine is the rate limiting factor for L-homoserine oxidation) [Bacillus subtilis, Bacillus subtilis 168]; enzyme BsHSD exclusively prefers NADP+ to NAD+ [Bacillus subtilis, Bacillus subtilis 168]
Cofactors: NADP+ (enzyme BsHSD exclusively prefers NADP+ to NAD+) [Bacillus subtilis]; NADPH [Bacillus subtilis]
Metals and ions: NaCl (activates, best at 0.4 M) [Bacillus subtilis]
KM: the binding of L-homoserine is the rate limiting factor for L-homoserine oxidation, Michaelis-Menten kinetics, overview [Bacillus subtilis]; 0.039 mM for NADP+ (pH 9.0, 25°C, recombinant enzyme) [Bacillus subtilis]; 35.08 mM for L-homoserine (pH 9.0, 25°C, recombinant enzyme) [Bacillus subtilis]
kcat: 1.07 s-1 for L-homoserine (pH 9.0, 25°C, recombinant enzyme) [Bacillus subtilis]; 1.1 s-1 for NADP+ (pH 9.0, 25°C, recombinant enzyme) [Bacillus subtilis]
kcat/KM: 0.031 mM-1 s-1 for L-homoserine (pH 9.0, 25°C, recombinant enzyme) [Bacillus subtilis]; 28.2 mM-1 s-1 for NADP+ (pH 9.0, 25°C, recombinant enzyme) [Bacillus subtilis]
Specific activity: 1.48-2.01 µmol/min/mg (purified recombinant enzyme expressed in Escherichia coli, pH 9.0, 25°C) [Bacillus subtilis]
Function: metabolism (homoserine dehydrogenase (HSD) catalyzes the reversible conversion of L-aspartate-4-semialdehyde to L-homoserine in the aspartate pathway for the biosynthesis of lysine, methionine, threonine, and isoleucine) [Bacillus subtilis]; three-dimensional structure homology modeling using the crystal structure of HSD from Mycolicibacterium hassiacum (PDB ID 6DZS) as a template, overview [Bacillus subtilis]
Subunits: the unusual oligomeric assembly can be attributed to the additional C-terminal ACT domain of enzyme BsHSD. Circular dichroism spectroscopy analysis exhibits a typical pattern for alpha/beta proteins, the enzyme structure includes a Rossman fold. The enzyme's nucleotide-binding domain and substrate-binding domain are commonly found in all HSDs from any organism, but the C-terminal ACT domain is an additional regulatory domain that is present in only a subset of HSDs [Bacillus subtilis]; tetramer (4 * 48300, about sequence calculation, 4 x 42800-48500, recombinant His-tagged enzyme, SDS-PAGE) [Bacillus subtilis]
Molecular weight: 221000 Da (recombinant His-tagged enzyme, gel filtration) [Bacillus subtilis]
pH optimum: 9 (L-HSE oxidation in the presence of 0.4 M NaCl) [Bacillus subtilis]
pH range: 7-9.5 (BsHSD is maximally active in L-HSE oxidation at pH 9.0 and is the least active at pH 7.0 with only 1.1% of the maximal activity) [Bacillus subtilis]
Temperature optimum: 35-40 °C [Bacillus subtilis]
Temperature range: 25-50 °C (45% of maximal activity at 25°C and 50°C, maximal activity at 35-40°C, 75% at 45°C, 65% at 35°C, profile overview) [Bacillus subtilis]
Thermal stability: 54.8 °C (melting temperature of recombinant enzyme BsHSD) [Bacillus subtilis]
Cloning: gene hom, recombinant overexpression of His-tagged enzyme in Escherichia coli strain Rosetta2 (DE3), expression of soluble enzyme at lower temperature of 25°C [Bacillus subtilis]
Purification: recombinant His-tagged enzyme from Escherichia coli strain Rosetta2 (DE3) to homogeneity by nickel affinity chromatography and two different steps of gel filtration [Bacillus subtilis]
Application: agriculture (enzyme HSD is used in the development of pesticides) [Bacillus subtilis]; synthesis (enzyme HSD is utilized in the large scale production of L-lysine) [Bacillus subtilis]
Names used: BsHSD [Bacillus subtilis]; hom [Bacillus subtilis]; HSD [Bacillus subtilis]

Bueno, P.S.A.; Rodrigues, F.A.V.; Santos, J.L.; Canduri, F.; Biavatti, D.C.; Pimentel, A.L.; Bagatin, M.C.; Kioshima, E.S.; de Freitas Gauze, G.; Seixas, F.A.V. New inhibitors of homoserine dehydrogenase from Paracoccidioides brasiliensis presenting antifungal activity (2019), J. Mol. Model., 25, 325 .
Organisms: Paracoccidioides brasiliensis, Paracoccidioides brasiliensis PB18
Protein: PADG_00663 (C1G1C3) [Paracoccidioides brasiliensis, Paracoccidioides brasiliensis PB18]
Natural substrates and products: L-homoserine + NAD+ <=> L-aspartate 4-semialdehyde + NADH + H+ [Paracoccidioides brasiliensis, Paracoccidioides brasiliensis PB18]
Cofactors: NAD+ [Paracoccidioides brasiliensis]; NADH [Paracoccidioides brasiliensis]
Inhibitors (-): PbHSD inhibitor screening using the Zinc library, molecular dynamics simulations of PbHSD and ligand docking, electrostatic contacts between protein residues and the respective ligand atoms, overview. The selected ligands remain bound to the protein by a common mechanism throughout the simulation. Cytotoxicity evaluation in HeLa and Vero cells [Paracoccidioides brasiliensis]; Zinc15967722 (MIC/MCF is 0.032 mg/ml) [Paracoccidioides brasiliensis]; Zinc20611644 (MIC/MCF is 0.128 mg/ml) [Paracoccidioides brasiliensis]; Zinc2123137 (MIC/MCF is 0.008 mg/ml) [Paracoccidioides brasiliensis]
Function: physiological function (the homoserine dehydrogenase enzyme is essentially required for the biosynthesis of methionine, threonine, and isoleucine in fungi) [Paracoccidioides brasiliensis]
pH optimum: 7 (assay at) [Paracoccidioides brasiliensis]
Temperature optimum: 37 °C (assay at) [Paracoccidioides brasiliensis]
Application: drug development (HSD is an interesting metabolic target in the search for drugs with selective antifungal action and low toxicity to the host) [Paracoccidioides brasiliensis]
Names used: PbHSD [Paracoccidioides brasiliensis]

Skwarecki, A.S.; Schielmann, M.; Martynow, D.; Kawczynski, M.; Wisniewska, A.; Milewska, M.J.; Milewski, S. Antifungal dipeptides incorporating an inhibitor of homoserine dehydrogenase (2018), J. Pept. Sci., 24, e3060 .
Organisms: Candida albicans, Candida albicans ATCC MYA-2876
Protein: HOM6 (Q5AIA2) [Candida albicans, Candida albicans ATCC MYA-2876]
Inhibitors (-): 5-hydroxy-4-oxo-L-norvaline (HONV, the mechanism of antifungal action of HONV dipeptides (determined against Candida albicans strain ATCC 10231 cells in three different growth media) involves uptake by the oligopeptide transport system, subsequent intracellular cleavage by cytosolic peptidases, and inhibition of homoserine dehydrogenase by the released HONV. Chemical synthesis of HONV and construction of HONV dipeptides as potential antifungal agents, overview. Six dipeptides with L-alanine, L-valine, L-norvaline (Nva), L-leucine, L-isoleucine, and L-phenylalanine as the N-terminal residues are obtained, Gly-HONV and D-Leu-HONV are synthesized and evaluated for comparative purposes. Antifungal in vitro activity and MIC values of HONV and its dipeptides, overview. Activity of HONV strongly depends on growth medium composition. Dipeptide (S)-2-N-[(R)-leucyl]amino-5-hydroxy-4-oxopentanoic acid (D-Leu-HONV) is inactive in all growth media. Antifungal activity of the compounds against different Candida species. Lack of activity of HONV-containing dipeptides against the Candida albicans opt1-opt5DELTA ptr2DELTA ptr22DELTA mutant clearly indicates that these compounds are transported to Candida albicans cells by the oligopeptide transport system, most probably by the di-tripeptide permeases Ptr2p and Ptr22, uptake rates into Candida albicans strain ATCC 10231 cells at pH 5.0 and pH 7.0 are determined, the initial uptake velocities are generally higher at pH 5.0 than at pH 7.0) [Candida albicans]; glycyl-5-hydroxy-4-oxo-L-norvaline (i.e. (S)-2-N-glycylamino-5-hydroxy-4-oxopentanoic acid) [Candida albicans]; L-alanyl-5-hydroxy-4-oxo-L-norvaline (i.e. (S)-2-N-[(S)-alanyl]amino-5-hydroxy-4-oxopentanoic acid) [Candida albicans]; L-isoleucyl-5-hydroxy-4-oxo-L-norvaline (i.e. (S)-2-N-[(S)-isoleucyl]amino-5-hydroxy-4-oxopentanoic acid) [Candida albicans]; L-leucyl-5-hydroxy-4-oxo-L-norvaline (i.e. (S)-2-N-[(S)-leucyl]amino-5-hydroxy-4-oxopentanoic acid) [Candida albicans]; L-norvalyl-5-hydroxy-4-oxo-L-norvaline (i.e. (S)-2-N-[(S)-norvalyl]amino-5-hydroxy-4-oxopentanoic acid) [Candida albicans]; L-phenylalanyl-5-hydroxy-4-oxo-L-norvaline (i.e. (S)-2-N-[(S)-phenylalanyl]amino-5-hydroxy-4-oxopentanoic acid) [Candida albicans]; L-valyl-5-hydroxy-4-oxo-L-norvaline (i.e. (S)-2-N-[(S)-valyl]amino-5-hydroxy-4-oxopentanoic acid) [Candida albicans]

Vanasi, B.; Eppakayala, L.; Malothu, R. L-lysine production by chemical mutagenesis of homoserine dehydrogenase of ddh gene in Corynebacterium glutamicum ATCC13032 (2020), Rasayan J. Chem., 13, 1245-1261 .
Organisms: Corynebacterium glutamicum, Corynebacterium glutamicum ATCC 13032, Corynebacterium glutamicum BCRC 11384, Corynebacterium glutamicum DSM 20300, Corynebacterium glutamicum JCM 1318, Corynebacterium glutamicum LMG 3730, Corynebacterium glutamicum NCIMB 10025
Protein: hom (P08499) [Corynebacterium glutamicum, Corynebacterium glutamicum ATCC 13032, Corynebacterium glutamicum BCRC 11384, Corynebacterium glutamicum DSM 20300, Corynebacterium glutamicum JCM 1318, Corynebacterium glutamicum LMG 3730, Corynebacterium glutamicum NCIMB 10025]
Natural substrates and products: L-homoserine + NAD+ -> L-aspartate 4-semialdehyde + NADH + H+ [Corynebacterium glutamicum, Corynebacterium glutamicum LMG 3730, Corynebacterium glutamicum BCRC 11384, Corynebacterium glutamicum ATCC 13032, Corynebacterium glutamicum JCM 1318, Corynebacterium glutamicum NCIMB 10025, Corynebacterium glutamicum DSM 20300]; L-homoserine + NADP+ -> L-aspartate 4-semialdehyde + NADPH + H+ [Corynebacterium glutamicum, Corynebacterium glutamicum LMG 3730, Corynebacterium glutamicum BCRC 11384, Corynebacterium glutamicum ATCC 13032, Corynebacterium glutamicum JCM 1318, Corynebacterium glutamicum NCIMB 10025, Corynebacterium glutamicum DSM 20300]
Cofactors: NAD+ [Corynebacterium glutamicum]; NADH [Corynebacterium glutamicum]; NADP+ [Corynebacterium glutamicum]; NADPH [Corynebacterium glutamicum]
Function: malfunction (the chemical mutagen ENU causes a mutation in the homoserine serine dehydrogenase enzyme which diverted the aspartyl-beta-semialdehyde to bind with 2,3-dihydrodipicolinate synthase to participate in the L-lysine synthesis through 2,3 meso-diaminopimelate (Meso-Dap). Being a recombinant for diaminopimelate dehydrogenase (ddh), the auxotrophic mutant for the homoserine dehydrogenase follows the ddh pathway by overexpression of ddh by deviating the acetyltransferase and succinyl transferase is the reason for the high yield of L-lysine production) [Corynebacterium glutamicum]; molecular docking analysis of aspartyl-beta-semi aldehyde with homoserine dehydrogenase, modeling [Corynebacterium glutamicum]
Variants: generation of a knockout homoserine dehydrogenase (HSD) mutant by chemical mutagenesis. Auxotrophic mutant formed from ddh gene, encoding diaminopimelate dehydrogenase, recombinantly expressed in Corynebacterium glutamicum strain ATCC 13032 with blocked HSD shows increased yield of L-lysine of 24.89 g/l compared to ddh gene expressed in wild-type strain ATCC 13032 (20.66 g/l of L-lysine). The maximum yield of L-lysine for the auxotrophic mutant is attained at pH 7.5 and 30°C after 96 h incubation time. Method optimization, overview [Corynebacterium glutamicum]
pH optimum: 7.5 (assay at) [Corynebacterium glutamicum]
Temperature optimum: 30 °C (assay at) [Corynebacterium glutamicum]
Names used: hom [Corynebacterium glutamicum]

Ogata, K.; Yajima, Y.; Nakamura, S.; Kaneko, R.; Goto, M.; Ohshima, T.; Yoshimune, K. Inhibition of homoserine dehydrogenase by formation of a cysteine-NAD covalent complex (2018), Sci. Rep., 8, 5749 .
Organisms: Sulfurisphaera tokodaii, Sulfurisphaera tokodaii DSM 16993
Protein: hom (F9VNG5) [Sulfurisphaera tokodaii, Sulfurisphaera tokodaii DSM 16993]
Reaction and mechanism: L-homoserine + NAD(P)+ = L-aspartate 4-semialdehyde + NAD(P)H + H+ (L-homoserine oxidation by StHSD proceeds through a sequentially ordered mechanism in which NAD+ binds to the free form of the enzyme, after which L-homoserine binds to the enzyme-NAD+ complex) [Sulfurisphaera tokodaii]
Natural substrates and products: L-homoserine + NAD+ <=> L-aspartate 4-semialdehyde + NADH + H+ [Sulfurisphaera tokodaii, Sulfurisphaera tokodaii DSM 16993]; L-homoserine + NADP+ <=> L-aspartate 4-semialdehyde + NADPH + H+ [Sulfurisphaera tokodaii, Sulfurisphaera tokodaii DSM 16993]
Cofactors: NAD+ (binding structure analysis, overview) [Sulfurisphaera tokodaii]; NADH [Sulfurisphaera tokodaii]; NADP+ (StHSD also exhibits activity with NADP+, but with much lower efficiency compared to NAD+) [Sulfurisphaera tokodaii]; NADPH [Sulfurisphaera tokodaii]
Activators (+): the HSD from the hyperthermophilic archaeon Sulfolobus tokodaii (StHSD) is activated by reductive cleavage of the disulfide bond formed between cysteine residues (Cys304) in the C-terminal regions of the homodimer subunits [Sulfurisphaera tokodaii]
Inhibitors (-): L-cysteine (competitive versus L-homoserine, uncompetitive versus cofactors NAD+ and NADP+. 95% inhibition at 10 mM. The feedback inhibition of StHSD by cysteine occurs through the formation of an enzyme-NAD-cysteine complex. Cysteine situates within the homoserine binding site, formation of a covalent bond between cysteine and the nicotinamide ring. Cysteine interacts with six residues (Gly156, Thr157, Tyr183, Glu185, Asp191, and Lys200) in the StHSD active site, binding structure analysis, overview) [Sulfurisphaera tokodaii]; L-serine (14% inhibition at 10 mM) [Sulfurisphaera tokodaii]; tHSD is poorly inhibited by less than 5% by 10 mM L-methionine, L-isoleucine, or L-threonine, all of which are final products in the aspartate pathway, and by L-lysine [Sulfurisphaera tokodaii]; NADH (acts as a competitive inhibitor of NAD+, product inhibition, non-competitive inhibition versus L-homoserine) [Sulfurisphaera tokodaii]
IC50: 0.011 mM for L-cysteine (versus L-homoserine, pH 8.0, 30°C) [Sulfurisphaera tokodaii]; 0.55 mM for L-cysteine (versus NAD+, pH 8.0, 30°C) [Sulfurisphaera tokodaii]; 1.2 mM for L-cysteine (versus NADP+, pH 8.0, 30°C) [Sulfurisphaera tokodaii]
KM: 0.33 mM for NAD+ (pH 8.0, 30°C) [Sulfurisphaera tokodaii]; 1.2 mM for NADP+ (pH 8.0, 30°C) [Sulfurisphaera tokodaii]
Function: physiological function (homoserine dehydrogenase (HSD) is an important regulatory enzyme in the aspartate pathway, which mediates synthesis of methionine, threonine and isoleucine from aspartate) [Sulfurisphaera tokodaii]
Post-translational modification: proteolytic modification (the HSD from the hyperthermophilic archaeon Sulfolobus tokodaii (StHSD) is activated by reductive cleavage of the disulfide bond formed between cysteine residues (Cys304) in the C-terminal regions of the homodimer subunits) [Sulfurisphaera tokodaii]
Subunits: dimer (StHSD is composed of a nucleotide-binding region (residues 1-130 and 285-304), a dimerization region (residues 131-145 and 256-284), and a catalytic region (residues 146-255). Presence of a disulfide bond formed between two cysteine residues (position 304) in the C-terminal regions of the two subunits) [Sulfurisphaera tokodaii]
pH optimum: 8 (assay at) [Sulfurisphaera tokodaii]
Temperature optimum: 30 °C (assay at) [Sulfurisphaera tokodaii]
Crystal structure: purified enzyme StHSD complexed with cysteine and NAD+, hanging drop vapour diffusion method, mixing of 0.002 ml of 5 mg/ml protein solution with 0.002 ml of reservoir solution containing 23% w/v PEG 3350, 0.2 M di-ammonium tartrate, 0.001 ml of 20 mM NAD+, and 0.001 ml of 100 mM cysteine, and equilibration against 0.1 ml of reservoir solution, 12°C, X-ray diffraction structure determination and analysis at 2.1 A resolution, molecular replacement using the StHSD structure (PDB ID 4YDR) as an initial phasing model [Sulfurisphaera tokodaii]
Cloning: recombinant expression of the enzyme in Escherichia coli strain BL21(DE3) [Sulfurisphaera tokodaii]
Purification: recombinant enzyme from Escherichia coli strain BL21(DE3) by anion exchange chromatography, dialysis, and ultrafiltration [Sulfurisphaera tokodaii]
Names used: hom [Sulfurisphaera tokodaii]; HSD [Sulfurisphaera tokodaii]; StHSD [Sulfurisphaera tokodaii]